interleukin 7 (IL7)
Organism: Homo sapiens

Receptors in cell-cell communication lists:
1. IL7R (Interleukin-7 receptor subunit alpha): listed by Kirouac 2010